Alkanesulfonate monooxygenase (ssuD, b0935, UniProt P80645); also called FMNH2-dependent aliphatic sulfonate monooxygenase, Sulfate starvation-induced protein 6, SSI6

Organism: Escherichia coli K-12 MG1655
EC: 1.14.14.5
General function: Involved in alkanesulfonate monooxygenase activity
Specific function: Involved in desulfonation of aliphatic sulfonates. Catalyzes the conversion of pentanesulfonic acid to sulfite and pentaldehyde and is able to desulfonate a wide range of sulfonated substrates including C-2 to C-10 unsubstituted linear alkanesulfonates, substituted ethanesulfonic acids and sulfonated buffers

Reactions:
alkylsulfonate + FMNH2 + Oxygen => Betaine aldehyde + Sulfite + Flavin Mononucleotide + Water + 2 Hydrogen ion
Oxygen + methanesulfonate + FMNH2 + Methanesulfonate => Hydrogen ion + Water + Flavin Mononucleotide + Sulfite + Betaine aldehyde
An alkanesufonate (R-CH(2)-SO(3)H) + FMNH(2) + Oxygen => an aldehyde (R-CHO) + Flavin Mononucleotide + Sulfite + Water

Metabolites:
ethanesulfonate; isethionate; 3-(N-morpholino)propanesulfonate; Acetaldehyde; Aldehyde; Alkanesulfonate; Betaine aldehyde; Butanal; Butanesulfonate; Ethanesulfonate; Flavin Mononucleotide; FMNH; FMNH(2); FMNH2; Formaldehyde; Glycolaldehyde; Glyoxylic acid; Hydrogen ion; Isethionic acid; Methanesulfonate; Oxygen; Sulfite; Sulfoacetate; Water

References:
PMID 9278503, PMID 12445781, PMID 10480865, PMID 16738553, PMID 8905232, PMID 8774726, PMID 10506196